Pathway figure: Phosphotransferase-dependent accumulation of (p)ppGpp in response to glutamine deprivation in Caulobacter crescentus
Paper: Phosphotransferase-dependent accumulation of (p)ppGpp in response to glutamine deprivation in Caulobacter crescentus. Séverin Ronneau, et al. Nat Commun. 2016;7:11423. PMC4848567, F8

Caption: The GlnD/GlnB/GlnE pathway (in blue) regulates glutamine homoeostasis by modulating GlnA (GS) activity. Intracellular glutamine inhibits EINtr autophosphorylation, limiting the (p)ppGpp production in +N conditions. Note that the GlnD activity is very likely also inhibited by intracellular glutamine. On nitrogen starvation, intracellular pool of glutamine drops, relieving inhibition of EINtr autophosphorylation and thereby increasing HPr and EIIANtr phosphorylation levels (in green). Once phosphorylated, EIIANtr∼P interacts with SpoT to inhibit its hydrolase activity (HD), whereas HPr∼P regulates indirectly SpoT synthetase activity (SD). This dual control of SpoT by HPr∼P and EIIANtr∼P leads to (p)ppGpp accumulation, which in turn delays the G1-to-S and swarmer-to-stalked cell transition.
